TNFRSF14
Organism: Homo sapiens

Complexes listed under this subunit:
- TNFRSF14 x2 [PDB; PDB:5t2q, PDB:5t2r]
- B-T lymphocyte attenuator, BTLA-TNFRSF14 complex: BTLA x2, TNFRSF14 x2 [ComplexPortal, PDB; PMID 36552785, 16169851, 30984188, 18613837, 14755292; PDB:2AW2, PDB:2aw2]